A KEGG ortholog group

Pathways
* Phagosome (map04145)
* Tuberculosis (map05152)

Functional classification
* KEGG Orthology (KO) > Brite Hierarchies > Protein families: genetic information processing > Membrane trafficking
* KEGG Orthology (KO) > Brite Hierarchies > Protein families: signaling and cellular processes > Pattern recognition receptors
* KEGG Orthology (KO) > Brite Hierarchies > Protein families: signaling and cellular processes > CD molecules
* KEGG Orthology (KO) > Brite Hierarchies > Protein families: signaling and cellular processes > Lectins
* Membrane trafficking > Endocytosis > Phagocytosis > C-lectin receptors
* Pattern recognition receptors > Membrane-bound pattern recognition receptors > C-type lectin receptors
* CD molecules > Proteins
* Lectins > C-Type lectins > Others

Name of this ortholog: mannose receptor, C type
KEGG ortholog K06560
Symbol: MRC, CD206, CD280

Genes in model organisms
* Homo sapiens (human): PLA2R1, MRC1, MRC2
* Mus musculus (house mouse): Mrc1, Mrc2, Pla2r1
* Rattus norvegicus (rat): Mrc1, Pla2r1, Mrc2
* Danio rerio (zebrafish): mrc2, mrc1a, LOC100537272, pla2r1, mrc1b

References
* Taylor ME et al. Primary structure of the mannose receptor contains multiple motifs resembling carbohydrate-recognition domains. J Biol Chem 265:12156-62 (1990) PMID:2373685
* Sheikh H et al. Endo180, an endocytic recycling glycoprotein related to the macrophage mannose receptor is expressed on fibroblasts, endothelial cells and macrophages and functions as a lectin receptor. J Cell Sci 113 ( Pt 6):1021-32 (2000)
* Harris N et al. Characterization of the murine macrophage mannose receptor: demonstration that the downregulation of receptor expression mediated by interferon-gamma occurs at the level of transcription. Blood 80:2363-73 (1992) PMID:1421407
